Isopentenyl diphosphate biosynthesis via DXP pathway in Sulfurovum sp. (strain NBC37-1)

Class: Isoprenoid biosynthesis

Sub-pathway: isopentenyl diphosphate from 1-deoxy-D-xylulose 5-phosphate
Step 2 of 6: Bifunctional enzyme IspD/IspF, gene ispDF (SUN_0522), UniProt A6Q7M3, EC 2.7.7.60, 4.6.1.12
  2-C-methyl-D-erythritol 4-phosphate + CTP + H(+) = 4-CDP-2-C-methyl-D-erythritol + diphosphate [RHEA:13429]
  4-CDP-2-C-methyl-D-erythritol 2-phosphate = 2-C-methyl-D-erythritol 2,4-cyclic diphosphate + CMP [RHEA:23864]
  Cofactors: a divalent metal cation
  Evidence for the pathway: by sequence model
Step 3 of 6: 4-diphosphocytidyl-2-C-methyl-D-erythritol kinase, gene ispE (SUN_0381), UniProt A6Q782, EC 2.7.1.148
  4-CDP-2-C-methyl-D-erythritol + ATP = 4-CDP-2-C-methyl-D-erythritol 2-phosphate + ADP + H(+) [RHEA:18437]
  Function: Catalyzes the phosphorylation of the position 2 hydroxy group of 4-diphosphocytidyl-2C-methyl-D-erythritol.
  Evidence for the pathway: by sequence model
Step 4 of 6: Bifunctional enzyme IspD/IspF, gene ispDF (SUN_0522), UniProt A6Q7M3, EC 2.7.7.60, 4.6.1.12
  2-C-methyl-D-erythritol 4-phosphate + CTP + H(+) = 4-CDP-2-C-methyl-D-erythritol + diphosphate [RHEA:13429]
  4-CDP-2-C-methyl-D-erythritol 2-phosphate = 2-C-methyl-D-erythritol 2,4-cyclic diphosphate + CMP [RHEA:23864]
  Cofactors: a divalent metal cation
  Function: Bifunctional enzyme that catalyzes the formation of 4-diphosphocytidyl-2-C-methyl-D-erythritol from CTP and 2-C-methyl-D-erythritol 4-phosphate (MEP) (IspD), and catalyzes the conversion of 4-diphosphocytidyl-2-C-methyl-D-erythritol 2-phosphate (CDP-ME2P) to 2-C-methyl-D-erythritol 2,4-cyclodiphosphate (ME-CPP) with a corresponding release of cytidine 5-monophosphate (CMP) (IspF).
  Evidence for the pathway: by sequence model
Step 5 of 6: 4-hydroxy-3-methylbut-2-en-1-yl diphosphate synthase (flavodoxin), gene ispG (SUN_2134), UniProt A6QC65, EC 1.17.7.3
  (2E)-4-hydroxy-3-methylbut-2-enyl diphosphate + oxidized [flavodoxin] + H2O + 2 H(+) = 2-C-methyl-D-erythritol 2,4-cyclic diphosphate + reduced [flavodoxin] [RHEA:43604]
  Cofactors: [4Fe-4S] cluster
  Function: Converts 2C-methyl-D-erythritol 2,4-cyclodiphosphate (ME-2,4cPP) into 1-hydroxy-2-methyl-2-(E)-butenyl 4-diphosphate.
  Evidence for the pathway: by sequence model
Step 6 of 6: 4-hydroxy-3-methylbut-2-enyl diphosphate reductase, gene ispH (SUN_0548), UniProt A6Q7P9, EC 1.17.7.4
  isopentenyl diphosphate + 2 oxidized [2Fe-2S]-[ferredoxin] + H2O = (2E)-4-hydroxy-3-methylbut-2-enyl diphosphate + 2 reduced [2Fe-2S]-[ferredoxin] + 2 H(+) [RHEA:24488]
  dimethylallyl diphosphate + 2 oxidized [2Fe-2S]-[ferredoxin] + H2O = (2E)-4-hydroxy-3-methylbut-2-enyl diphosphate + 2 reduced [2Fe-2S]-[ferredoxin] + 2 H(+) [RHEA:24825]
  Cofactors: [4Fe-4S] cluster
  Function: Catalyzes the conversion of 1-hydroxy-2-methyl-2-(E)-butenyl 4-diphosphate (HMBPP) into a mixture of isopentenyl diphosphate (IPP) and dimethylallyl diphosphate (DMAPP). Acts in the terminal step of the DOXP/MEP pathway for isoprenoid precursor biosynthesis.
  Evidence for the pathway: by sequence model
